Complex: CF IIAm complex (Cleavage factor IIAm complex)
Species: Homo sapiens
Database: CORUM
Description: Eukaryotic mRNA precursors (pre-mRNAs) undergo a number of processing steps before they are exported to the cytoplasm. Six different protein factors are required in vitro for 3' end formation of mammalian pre-mRNAs by endonucleolytic cleavage and polyadenylation. One of these factors is cleavage factor IIm (CF IIm). During purification of CF IIm, the activity separated into an essential fraction (CF IIAm) and an apparently non-essential, but stimulatory component (CF IIBm).
Functions: nucleus; RNA 3'-end processing; mRNA 3'-end processing
Purification: ion exchange chromatography
Reference: PMID 11060040

Subunits (16):
- U2AF2 (U2 small nuclear RNA auxiliary factor 2): Splicing factor U2AF 65 kDa subunit
- NUDT21 (nudix hydrolase 21): Cleavage and polyadenylation specificity factor subunit 5
- GTF2H4 (general transcription factor IIH subunit 4): General transcription factor IIH subunit 4
- DHX16 (DEAH-box helicase 16): Pre-mRNA-splicing factor ATP-dependent RNA helicase DHX16
- CPSF7 (cleavage and polyadenylation specific factor 7): Cleavage and polyadenylation specificity factor subunit 7
- CAPRIN1 (cell cycle associated protein 1): Caprin-1
- PCF11 (PCF11 cleavage and polyadenylation factor subunit): Pre-mRNA cleavage complex 2 protein Pcf11
- PTBP1 (polypyrimidine tract binding protein 1): Polypyrimidine tract-binding protein 1
- CPSF6 (cleavage and polyadenylation specific factor 6): Cleavage and polyadenylation specificity factor subunit 6
- ERCC3 (ERCC excision repair 3, TFIIH core complex helicase subunit): General transcription and DNA repair factor IIH helicase/translocase subunit XPB
- SFPQ (splicing factor proline and glutamine rich): Splicing factor, proline- and glutamine-rich
- MRE11 (MRE11 double strand break repair nuclease): Double-strand break repair protein MRE11
- CPSF3 (cleavage and polyadenylation specific factor 3): Cleavage and polyadenylation specificity factor subunit 3
- CLP1 (cleavage factor polyribonucleotide kinase subunit 1): Polyribonucleotide 5'-hydroxyl-kinase Clp1
- U2AF1 (U2 small nuclear RNA auxiliary factor 1): Splicing factor U2AF 35 kDa subunit
- TJP1 (tight junction protein 1): Tight junction protein ZO-1
